A KEGG ortholog group

## Reactions catalysed
- D-Xylonate <=> 2-Dehydro-3-deoxy-D-xylonate + H2O (R02429)

## Pathways
- Pentose and glucuronate interconversions (map00040)
- Metabolic pathways (map01100)

## Functional classification
- Enzymes > 4. Lyases > 4.2  Carbon-oxygen lyases > 4.2.1  Hydro-lyases > 4.2.1.82  xylonate dehydratase

The ortholog described above: D-xylonate dehydratase
KEGG ortholog K14275
Symbol: xad
EC: 4.2.1.82

## Cross-references
- COG: COG4948
- GO: 0050401

## References
- Johnsen U et al. D-xylose degradation pathway in the halophilic archaeon Haloferax volcanii. J Biol Chem 284:27290-303 (2009) PMID:19584053
